Target: hsa-miR-151a-5p
Organism: Homo sapiens
Identifier: MIMAT0004697

Regulation collected from pathway and interaction resources:
TP53 (Cellular tumor antigen p53) induces transcription of hsa-miR-151a-5p [TransmiR; PMID 24256616]